PINK1 (PTEN induced kinase 1)
Homo sapiens, CollecTRI2

Regulator class: candidate transcription cofactor
Content: signed links from curated resources and from text mining of abstracts (ExTRI2); counts in brackets are statements of an increase or a decrease

Activated targets (64):
- AFG3L2 (AFG3 like matrix AAA peptidase subunit 2): ExTRI2; PMID 29321664
- AKT1 (AKT serine/threonine kinase 1): ExTRI2 (9 up, 1 down); PMID 30734931, 19780893, 25534921, 20637729, 31540955, 23440919, 21945539, 22212487 and 2 more
- ANXA3 (annexin A3): ExTRI2 (2 up, 0 down); PMID 31567378, 27839819
- APEX1 (apurinic/apyrimidinic endodeoxyribonuclease 1): ExTRI2; PMID 27148961
- ATF2 (activating transcription factor 2): ExTRI2; PMID 35855866
- ATG5 (autophagy related 5): ExTRI2; PMID 32697768
- BAG5 (BAG cochaperone 5): ExTRI2, GOA (2 up, 2 down); PMID 24475098, 35968372, 31948758
- BCL2L1 (BCL2 like 1): ExTRI2; PMID 22076283
- BECN1 (beclin 1): ExTRI2 (5 up, 0 down); PMID 37749650, 32697768, 33580874, 36902127
- CALCOCO2 (calcium binding and coiled-coil domain 2): ExTRI2; PMID 29077793
- CCL22 (C-C motif chemokine ligand 22): ExTRI2; PMID 35008429
- CDKN2A (cyclin dependent kinase inhibitor 2A): ExTRI2; PMID 27839819
- CREB1 (cAMP responsive element binding protein 1): ExTRI2; PMID 34046942
- CRMP1 (collapsin response mediator protein 1): ExTRI2 (2 up, 0 down); PMID 31607953, 32484300, 34014489, 36233236
- CTSK (cathepsin K): ExTRI2 (2 up, 0 down); PMID 36474855
- CXCL14 (C-X-C motif chemokine ligand 14): ExTRI2; PMID 37688871
- CYBB (cytochrome b-245 beta chain): ExTRI2 (2 up, 0 down); PMID 35855866
- DLG4 (discs large MAGUK scaffold protein 4): ExTRI2; PMID 31486971
- DNM1L (dynamin 1L): ExTRI2 (2 up, 0 down); PMID 27091447, 33549528
- ELN (elastin): ExTRI2; PMID 34576157
- FBXO7 (F-box protein 7): ExTRI2; PMID 33291077
- FGD5 (FYVE, RhoGEF and PH domain containing 5): ExTRI2; PMID 37517671
- FOS (Fos proto-oncogene, AP-1 transcription factor subunit): ExTRI2; PMID 26313334
- GFAP (glial fibrillary acidic protein): ExTRI2; PMID 26924929, 26746235
- GRIN1 (glutamate ionotropic receptor NMDA type subunit 1): ExTRI2; PMID 20698836
- GRIN2B (glutamate ionotropic receptor NMDA type subunit 2B): ExTRI2; PMID 31486971
- GRM5 (glutamate metabotropic receptor 5): ExTRI2; PMID 31486971
- GSK3B (glycogen synthase kinase 3 beta): ExTRI2; PMID 25534921
- HK1 (hexokinase 1): ExTRI2; PMID 25534921
- HMOX1 (heme oxygenase 1): ExTRI2 (8 up, 0 down); PMID 28806787, 23261939, 21366594
- HTRA2 (HtrA serine peptidase 2): ExTRI2 (2 up, 0 down); PMID 17906618, 19118185, 24798695, 22675361, 29050400
- IL2RA (interleukin 2 receptor subunit alpha): ExTRI2; PMID 24037540
- INSR (insulin receptor): ExTRI2; PMID 35534645, 31914671
- IRF3 (interferon regulatory factor 3): ExTRI2; PMID 31139191
- IRS1 (insulin receptor substrate 1): ExTRI2; PMID 25534921
- LAMP2 (lysosome associated membrane protein 2): ExTRI2 (2 up, 0 down); PMID 24751806
- MAP1LC3A (microtubule associated protein 1 light chain 3 alpha): ExTRI2 (5 up, 0 down); PMID 24751806, 32697768, 23898514, 35406117, 26892626
- MAP3K7 (mitogen-activated protein kinase kinase kinase 7): ExTRI2 (2 up, 0 down); PMID 22643835
- MIR326 (microRNA 326): ExTRI2 (2 up, 0 down); PMID 26924929
- NFE2L2 (NFE2 like bZIP transcription factor 2): ExTRI2; PMID 36964576
- NPHS1 (NPHS1 adhesion molecule, nephrin): ExTRI2; PMID 35534645
- NPHS2 (NPHS2 stomatin family member, podocin): ExTRI2; PMID 35534645
- NTRK2 (neurotrophic receptor tyrosine kinase 2): ExTRI2; PMID 34046942
- OPTN (optineurin): ExTRI2 (3 up, 0 down); PMID 33931895, 33137712, 29077793
- PARK7 (Parkinsonism associated deglycase): ExTRI2 (2 up, 0 down); PMID 36039535, 34014489, 22872702, 22511790
- PARL (presenilin associated rhomboid like): ExTRI2; PMID 29321664
- PPP2R1A (protein phosphatase 2 scaffold subunit Aalpha): ExTRI2 (2 up, 0 down); PMID 21672589
- PTGDR (prostaglandin D2 receptor): ExTRI2; PMID 37517671
- PTPA (protein phosphatase 2 phosphatase activator): ExTRI2; PMID 29416594
- PTPN11 (protein tyrosine phosphatase non-receptor type 11): ExTRI2; PMID 34933095
- RAB8A (RAB8A, member RAS oncogene family): ExTRI2; PMID 31361120
- RHOA (ras homolog family member A): ExTRI2; PMID 35760846
- RICTOR (RPTOR independent companion of MTOR complex 2): ExTRI2; PMID 31639106
- SLC25A4 (solute carrier family 25 member 4): ExTRI2; PMID 34986425
- SLC8A1 (solute carrier family 8 member A1): ExTRI2; PMID 19285945, 26440884
- SLC8B1 (solute carrier family 8 member B1): ExTRI2; PMID 26440884
- SOD2 (superoxide dismutase 2): ExTRI2 (2 up, 0 down); PMID 23261939
- SQSTM1 (sequestosome 1): ExTRI2 (3 up, 0 down); PMID 26509433, 33359748, 33485979
- TBK1 (TANK binding kinase 1): ExTRI2; PMID 31577952
- TH (tyrosine hydroxylase): ExTRI2 (6 up, 4 down); PMID 29843233, 24374372, 31655049, 36409355, 37484197
- TRAF6 (TNF receptor associated factor 6): ExTRI2 (2 up, 0 down); PMID 22643835
- TRAP1 (TNF receptor associated protein 1): ExTRI2 (3 up, 0 down); PMID 21366594, 22076283, 29050400, 17579517, 23525905
- UHRF1 (ubiquitin like with PHD and ring finger domains 1): ExTRI2; PMID 38055118
- UTRN (utrophin): ExTRI2; PMID 24792327, 20385539

Repressed targets (71):
- ALDOA (aldolase, fructose-bisphosphate A): ExTRI2; PMID 36494481
- ATAD3A (ATPase family AAA domain containing 3A): ExTRI2; PMID 36627348
- ATF3 (activating transcription factor 3): ExTRI2 (0 up, 2 down); PMID 38065503
- ATP13A2 (ATPase cation transporting 13A2): ExTRI2 (2 up, 1 down); PMID 27057733, 27331115
- BAG6 (BAG cochaperone 6): ExTRI2; PMID 32332095
- BAX (BCL2 associated X, apoptosis regulator): ExTRI2 (1 up, 3 down); PMID 22076283, 22212487
- BCL2 (BCL2 apoptosis regulator): ExTRI2 (1 up, 3 down); PMID 22212487, 30707903, 34580047, 21672589
- CASP3 (caspase 3): ExTRI2 (2 up, 3 down); PMID 35461334, 16079129, 31607953, 31336695, 36946264, 28580603
- CASP7 (caspase 7): ExTRI2; PMID 16079129
- CASP9 (caspase 9): ExTRI2 (1 up, 1 down); PMID 28580603, 16079129
- CCL2 (C-C motif chemokine ligand 2): ExTRI2; PMID 36557995
- CERS2 (ceramide synthase 2): ExTRI2; PMID 29196503
- COMT (catechol-O-methyltransferase): ExTRI2; PMID 29496635
- CXCL3 (C-X-C motif chemokine ligand 3): ExTRI2; PMID 36557995
- CYCS (cytochrome c, somatic): ExTRI2; PMID 33485979
- EGFR (epidermal growth factor receptor): ExTRI2 (2 up, 1 down); PMID 23440919
- FIS1 (fission, mitochondrial 1): ExTRI2; PMID 33549528
- FOXO1 (forkhead box O1): ExTRI2 (1 up, 1 down); PMID 37560214
- GJA1 (gap junction protein alpha 1): ExTRI2; PMID 32361163
- GLS2 (glutaminase 2): ExTRI2; PMID 31374106
- GLUL (glutamate-ammonia ligase): ExTRI2; PMID 31374106
- GPT (glutamic--pyruvic transaminase): ExTRI2 (0 up, 2 down); PMID 30818124, 35461334
- HDAC3 (histone deacetylase 3): ExTRI2 (1 up, 1 down); PMID 25305081
- HIF1A (hypoxia inducible factor 1 subunit alpha): ExTRI2 (1 up, 2 down); PMID 25670069, 25058378, 24553947
- HSP90AA1 (heat shock protein 90 alpha family class A member 1): ExTRI2 (1 up, 1 down); PMID 23144451
- HSPD1 (heat shock protein family D (Hsp60) member 1): ExTRI2 (2 up, 1 down); PMID 23144451
- IFIH1 (interferon induced with helicase C domain 1): ExTRI2; PMID 32983119
- IFNA1 (interferon alpha 1): ExTRI2; PMID 38184594
- IFNB1 (interferon beta 1): ExTRI2; PMID 36842493
- IL10 (interleukin 10): ExTRI2 (0 up, 2 down); PMID 29321620, 21249202
- IL1B (interleukin 1 beta): ExTRI2 (0 up, 2 down); PMID 36557995, 29321620
- IL4 (interleukin 4): ExTRI2; PMID 36557995
- IL6 (interleukin 6): ExTRI2; PMID 36557995, 33029617
- ISYNA1 (inositol-3-phosphate synthase 1): ExTRI2; PMID 29321620
- KHDRBS1 (KH RNA binding domain containing, signal transduction associated 1): ExTRI2 (0 up, 2 down); PMID 32697768, 36902127
- LRPPRC (leucine rich pentatricopeptide repeat containing): ExTRI2 (1 up, 1 down); PMID 23144451
- LRRK2 (leucine rich repeat kinase 2): ExTRI2 (0 up, 3 down); PMID 27975167, 28768533
- MAP1LC3B (microtubule associated protein 1 light chain 3 beta): ExTRI2; PMID 31487916
- MAPK14 (mitogen-activated protein kinase 14): ExTRI2; PMID 23440919
- MAPT (microtubule associated protein tau): ExTRI2; PMID 35059394
- MFN1 (mitofusin 1): ExTRI2 (1 up, 1 down); PMID 23319602, 31339428
- MFN2 (mitofusin 2): ExTRI2 (3 up, 6 down); PMID 34275172, 24792327, 31639106, 38163556, 30242625, 33998543, 36232745, 23620051 and 3 more
- MIR203A (microRNA 203a): ExTRI2; PMID 35855866
- NANOG (Nanog homeobox): ExTRI2; PMID 29033320
- NLRP3 (NLR family pyrin domain containing 3): ExTRI2 (1 up, 3 down); PMID 32947010, 32400277, 37162681
- NOS2 (nitric oxide synthase 2): ExTRI2; PMID 36557995
- NUP62 (nucleoporin 62): ExTRI2 (0 up, 3 down); PMID 35406117, 36136579, 33580874
- PARP1 (poly(ADP-ribose) polymerase 1): ExTRI2; PMID 16079129
- PPARGC1A (PPARG coactivator 1 alpha): ExTRI2 (0 up, 2 down); PMID 28122242, 30242625
- PTGS2 (prostaglandin-endoperoxide synthase 2): ExTRI2 (1 up, 2 down); PMID 29321620, 30287340, 30653402
- RHOT1 (ras homolog family member T1): ExTRI2; PMID 30806158, 35455950, 24671417, 31277379, 28598236
- RHOT2 (ras homolog family member T2): ExTRI2; PMID 30806158
- RIGI (RNA sensor RIG-I): ExTRI2; PMID 28768533, 32983119
- SIRT1 (sirtuin 1): ExTRI2; PMID 32343612
- SLC17A5 (solute carrier family 17 member 5): ExTRI2; PMID 35461334
- SLC18A2 (solute carrier family 18 member A2): ExTRI2; PMID 24157858
- SLC25A28 (solute carrier family 25 member 28): ExTRI2; PMID 30252570
- SNCA (synuclein alpha): ExTRI2 (1 up, 7 down); PMID 18511044, 27742469, 19941155, 30686993, 33064741, 37484197, 33325399, 35253778
- TFAM (transcription factor A, mitochondrial): ExTRI2; PMID 30242625
- TGFB1 (transforming growth factor beta 1): ExTRI2; PMID 31825802
- TLR9 (toll like receptor 9): ExTRI2; PMID 31170232
- TNF (tumor necrosis factor): ExTRI2 (0 up, 2 down); PMID 36557995, 29321620
- TP53 (tumor protein p53): ExTRI2 (2 up, 3 down); PMID 34772407, 31654556, 30483050, 33723373
- TSPO (translocator protein): ExTRI2; PMID 25470454
- TXNIP (thioredoxin interacting protein): ExTRI2 (2 up, 1 down); PMID 35201667, 38055118
- VCAM1 (vascular cell adhesion molecule 1): ExTRI2 (0 up, 2 down); PMID 24385196
- VDAC1 (voltage dependent anion channel 1): ExTRI2 (0 up, 2 down); PMID 30707903, 36136579, 32047033
- WWTR1 (WW domain containing transcription regulator 1): ExTRI2; PMID 32154065
- YAP1 (Yes1 associated transcriptional regulator): ExTRI2; PMID 32154065
- YTHDC1 (YTH N6-methyladenosine RNA binding protein C1): ExTRI2; PMID 36267414
- ZNF746 (zinc finger protein 746): ExTRI2; PMID 36535484

Targets with no sign in the literature, given a positive sign by the database's default rules (47):
- AGFG1 (ArfGAP with FG repeats 1): ExTRI2; PMID 26471730
- ARHGAP26 (Rho GTPase activating protein 26): ExTRI2; PMID 38081847
- ATP1A2 (ATPase Na+/K+ transporting subunit alpha 2): ExTRI2; PMID 31277379
- BDNF (brain derived neurotrophic factor): ExTRI2; PMID 32555260, 34046942
- BNIP3 (BCL2 interacting protein 3): ExTRI2; PMID 33580835
- BNIP3L (BCL2 interacting protein 3 like): ExTRI2; PMID 33580835
- CD274 (CD274 molecule): ExTRI2; PMID 36627348
- CD52 (CD52 molecule): ExTRI2; PMID 24703837
- CDK1 (cyclin dependent kinase 1): ExTRI2; PMID 34014489
- CNR1 (cannabinoid receptor 1): ExTRI2; PMID 26498506
- CUL3 (cullin 3): ExTRI2; PMID 37633267
- DNAH8 (dynein axonemal heavy chain 8): ExTRI2; PMID 21187326
- FABP4 (fatty acid binding protein 4): ExTRI2; PMID 18495756
- FN1 (fibronectin 1): ExTRI2; PMID 32116062
- FOXO3 (forkhead box O3): ExTRI2; PMID 27325644
- GPX4 (glutathione peroxidase 4): ExTRI2; PMID 36173508
- IFIT1 (interferon induced protein with tetratricopeptide repeats 1): ExTRI2; PMID 28768533
- IFIT3 (interferon induced protein with tetratricopeptide repeats 3): ExTRI2; PMID 28768533
- IMMT (inner membrane mitochondrial protein): ExTRI2; PMID 36708866
- IRAK1 (interleukin 1 receptor associated kinase 1): ExTRI2; PMID 23244239
- IRS2 (insulin receptor substrate 2): ExTRI2; PMID 37151651
- ITPR3 (inositol 1,4,5-trisphosphate receptor type 3): ExTRI2; PMID 37626046
- KEAP1 (kelch like ECH associated protein 1): ExTRI2; PMID 37633267
- KIF17 (kinesin family member 17): ExTRI2; PMID 25354644
- LETM1 (leucine zipper and EF-hand containing transmembrane protein 1): ExTRI2; PMID 29123128
- MAVS (mitochondrial antiviral signaling protein): ExTRI2; PMID 28768533
- MELTF (melanotransferrin): ExTRI2; PMID 21187326
- MTOR (mechanistic target of rapamycin kinase): ExTRI2; PMID 28803490
- MUL1 (mitochondrial E3 ubiquitin protein ligase 1): ExTRI2; PMID 37633267, 35690145
- NACC1 (nucleus accumbens associated 1): ExTRI2; PMID 35067807
- NPSR1-AS1 (NPSR1 antisense RNA 1): ExTRI2; PMID 21187326
- NSFL1C (NSFL1 cofactor): ExTRI2; PMID 36414008
- PANK2 (pantothenate kinase 2): ExTRI2; PMID 35504872
- PHB2 (prohibitin 2): ExTRI2; PMID 33580835
- PLCG1 (phospholipase C gamma 1): ExTRI2; PMID 36804394
- PMPCB (peptidase, mitochondrial processing subunit beta): ExTRI2; PMID 29321664
- PPARG (peroxisome proliferator activated receptor gamma): ExTRI2; PMID 37952053
- PRKAA1 (protein kinase AMP-activated catalytic subunit alpha 1): ExTRI2; PMID 36924562
- PTEN (phosphatase and tensin homolog): ExTRI2; PMID 37940999
- RSAD2 (radical S-adenosyl methionine domain containing 2): ExTRI2; PMID 28768533
- SLC2A2 (solute carrier family 2 member 2): ExTRI2; PMID 37151651
- SLC7A11 (solute carrier family 7 member 11): ExTRI2; PMID 36173508
- SNCAIP (synuclein alpha interacting protein): ExTRI2; PMID 19229105
- TOLLIP (toll interacting protein): ExTRI2; PMID 23244239
- TUBA1C (tubulin alpha 1c): ExTRI2; PMID 36172466
- UBXN1 (UBX domain protein 1): ExTRI2; PMID 33966597
- VPS13D (vacuolar protein sorting 13 homolog D): ExTRI2; PMID 34459871
